S1P receptor signal transduction
Homo sapiens pathway, WikiPathways WP26
Classified as: sphingosine 1-phosphate signaling pathway; G protein mediated signaling pathway; signaling pathway

Metabolism of sphingomyelin by the sphingomyelinase, ceramidase (Cer'ase) and the sphingosine kinase (SK) enzymes results in formation of S1P and receptor activation. Autocrine and paracrine modes of receptor activation have been implied but have yet to be rigorously proven. Critical signaling molecules, such as phospholipase C (PLC), ERK, PI3K, and Akt are activated. Active Akt binds to the receptor and phosphorylates the third intracellular loop, which is essential for Rac activation.  Representation of Figure  2. from T. Hla, et al. 2001, Science, 294, pg. 1877.

Proteins on this pathway have targeted assays available via the CPTAC Assay Portal

Interactions (the order is not curated; it follows the arrows of the diagram):
1. (SMPD2, ASAH1, SPHK2, SPHK1) leads to S1PR1
2. S1PR1 leads to RACGAP1 (dashed line)
3. S1PR1 leads to (GNAI3, GNAI2, GNAI1)
4. (GNAI3, GNAI2, GNAI1) leads to (PLCB2, PLCB1, PLCB3)
5. (GNAI3, GNAI2, GNAI1) leads to PIK3C2B
6. (GNAI3, GNAI2, GNAI1) leads to (MAPK1, MAPK7, MAPK3, MAPK6, MAPK4, MAPK12)
7. PIK3C2B leads to (AKT1, AKT3, AKT2)
8. (AKT1, AKT3, AKT2) leads to S1PR1

Also drawn, without a connecting line: (EDG8 (S1PR5), EDG5 (S1PR2), EDG3 (S1PR3))

Genes and proteins (25): PLCB2, MAPK1, GNAI3, S1PR5, SMPD2, ASAH1, SPHK2, AKT1, MAPK7, MAPK3, S1PR2, SPHK1, S1PR1, GNAI2, MAPK6, PIK3C2B, PLCB1, RACGAP1, MAPK4, PLCB3, S1PR3, GNAI1, MAPK12, AKT3, AKT2

Diagram labels: GPCRs similar to S1P
References:
- Hla T et al. (2001) Lysophospholipids--receptor revelations. Science. PMID 11729304